EC 2.3.1.253: phloroglucinol synthase (BRENDA)
Reaction: 3 malonyl-CoA = phloroglucinol + 3 CO2 + 3 CoA
Class: Transferases > Acyltransferases > Transferring groups other than aminoacyl groups
Synonyms: PhlD, phloroglucinol synthase, type III polyketide synthase

Protein in Pseudomonas fluorescens: studied in [Cao 2011, Rao 2013, Achkar 2005, Bangera 1999]; phlD (Q4K418) [Zha 2006, Zha 2008, Zhang 2017]; Q9REL4, Q9REL5, Q9REM4, Q9REZ8, Q9REZ9 [Ramette 2001]
Natural substrates and products in Pseudomonas fluorescens: 3 malonyl-CoA -> phloroglucinol + 3 CO2 + 3 CoA [Cao 2011, Achkar 2005, Bangera 1999, Zha 2008, Ramette 2001, Zhang 2017]; 3 malonyl-CoA -> phloroglucinol + 3 CO2 + 3 CoA (product: phloroglucinol is 1,3,5-trihydroxylbenzene) [Rao 2013]; 3 malonyl-CoA -> phloroglucinol + 3 CO2 + 3 CoA (preferred substrate) [Zha 2006]
Substrates and products in Pseudomonas fluorescens: acetoacetyl-CoA -> monoacetylphloroglucinol + ? [Bangera 1999]; acetoacetyl-CoA -> phloroglucinol + 4-hydroxy-6-methyl-2H-pyran-2-one + CO2 + CoA (1.6% activity compared to malonyl-CoA) [Zha 2006]; butyryl-CoA -> phloroglucinol + 4-hydroxy-6-propyl-2H-pyran-2-one + CO2 + CoA (0.2% activity compared to malonyl-CoA) [Zha 2006]; decanoyl-CoA -> 4-hydroxy-6-octyl-2H-pyran-2-one + 4-hydroxy-6-(2-oxoundecyl)-2H-pyran-2-one + 4-hydroxyl-6-(2',4',6'-trioxopentadecyl)-2-pyrone + CO2 + CoA (18% activity compared to malonyl-CoA) [Zha 2006]; hexanoyl-CoA -> 4-hydroxy-6-pentyl-2H-pyran-2-one + 4-hydroxy-6-(2-oxoheptyl)-2H-pyran-2-one + CO2 + CoA (8% activity compared to malonyl-CoA) [Zha 2006]; lauroyl-CoA -> 6-decyl-4-hydroxy-2H-pyran-2-one + 4-hydroxy-6-(2-oxotridecyl)-2H-pyran-2-one + CO2 + CoA (7.6% activity compared to malonyl-CoA) [Zha 2006]; the enzyme shows barely detectable activity toward acetyl-CoA, isobutyryl-CoA, benzoyl-CoA, and crotonyl-CoA. No activity with myristoyl-CoA and palmitoyl-CoA [Zha 2006]; octanoyl-CoA -> 6-heptyl-4-hydroxy-2H-pyran-2-one + 4-hydroxy-6-(2-oxononyl)-2H-pyran-2-one + 4-hydroxyl-6-(2',4',6'-trioxotridecyl)-2-pyrone + 4-hydroxyl-6-(2',4',6',8'-tetraoxopentadecyl)-2-pyrone + CO2 + CoA (7% activity compared to malonyl-CoA) [Zha 2006]; phenylacetyl-CoA -> 6-(cyclohepta-1,3,6-trien-1-yl)-4-hydroxy-2H-pyran-2-one + 6-[2-(cyclohepta-1,3,6-trien-1-yl)-2-oxoethyl]-4-hydroxy-2H-pyran-2-one + CO2 + CoA (3.3% activity compared to malonyl-CoA) [Zha 2006]; acetate is successfully transformed into phloroglucinol by the combined activity of recombinant acetyl-CoA carboxylase (ACC) from Acinetobacter calcoaceticus strain CGMCC 1.6186 and recombinant phloroglucinol synthase (PhlD) from Pseudomonas fluorescens strain Pf-5 in an in vitro system, synthetic pathway of phloroglucinol and in vitro synthesis of phloroglucinol from acetate, method optimization, overview [Zhang 2017]
KM in Pseudomonas fluorescens: 0.0056 mM for malonyl-CoA (pH and temperature not specified in the publication) [Achkar 2005]; 0.013 mM for malonyl-CoA (at pH 7.5 and 37°C) [Zha 2006]; 0.0101 mM for malonyl-CoA (mutant enzyme A289R, pH and temperature not specified in the publication) [Zha 2008]; 0.0103 mM for malonyl-CoA (mutant enzyme Y256R/A289R, pH and temperature not specified in the publication) [Zha 2008]; 0.0112 mM for malonyl-CoA (mutant enzyme Y256R, pH and temperature not specified in the publication) [Zha 2008]; 0.0119 mM for malonyl-CoA (mutant enzyme K210L, pH and temperature not specified in the publication) [Zha 2008]; 0.0131 mM for malonyl-CoA (wild type enzyme, pH and temperature not specified in the publication) [Zha 2008]; 0.0135 mM for malonyl-CoA (mutant enzyme K210L/Y256R, pH and temperature not specified in the publication) [Zha 2008]
kcat in Pseudomonas fluorescens: 0.17 s-1 for malonyl-CoA (pH and temperature not specified in the publication) [Achkar 2005]; 0.4 s-1 for malonyl-CoA (at pH 7.5 and 37°C) [Zha 2006]; 0.08 s-1 for malonyl-CoA (mutant enzyme Y256R/A289R, pH and temperature not specified in the publication) [Zha 2008]; 0.11 s-1 for malonyl-CoA (mutant enzyme K210L/Y256R, pH and temperature not specified in the publication) [Zha 2008]; 0.12 s-1 for malonyl-CoA (wild type enzyme, pH and temperature not specified in the publication) [Zha 2008]; 0.13 s-1 for malonyl-CoA (mutant enzyme A289R, pH and temperature not specified in the publication) [Zha 2008]; 0.2 s-1 for malonyl-CoA (mutant enzyme Y256R, pH and temperature not specified in the publication) [Zha 2008]; 0.21 s-1 for malonyl-CoA (mutant enzyme K210L, pH and temperature not specified in the publication) [Zha 2008]
kcat/KM in Pseudomonas fluorescens: 31.38 mM-1 s-1 for malonyl-CoA (at pH 7.5 and 37°C) [Zha 2006]; 7.5 mM-1 s-1 for malonyl-CoA (mutant enzyme Y256R/A289R, pH and temperature not specified in the publication) [Zha 2008]; 8.3 mM-1 s-1 for malonyl-CoA (mutant enzyme K210L/Y256R, pH and temperature not specified in the publication) [Zha 2008]; 9.3 mM-1 s-1 for malonyl-CoA (wild type enzyme, pH and temperature not specified in the publication) [Zha 2008]; 12.8 mM-1 s-1 for malonyl-CoA (mutant enzyme A289R, pH and temperature not specified in the publication) [Zha 2008]; 17.5 mM-1 s-1 for malonyl-CoA (mutant enzyme K210L, pH and temperature not specified in the publication) [Zha 2008]; 17.7 mM-1 s-1 for malonyl-CoA (mutant enzyme Y256R, pH and temperature not specified in the publication) [Zha 2008]
Specific activity in Pseudomonas fluorescens: 1.03 µmol/min/mg (purified recombinant His-tagged enzyme, pH 7.0, 37°C) [Zhang 2017]
Variants in Pseudomonas fluorescens: A181S (the mutant shows 110% of wild type specific activity) [Rao 2013]; A82T (the mutant shows wild type specific activity) [Rao 2013]; L136M/S243T (the mutant shows 90% of wild type specific activity) [Rao 2013]; L54V (the mutant shows 110% of wild type specific activity) [Rao 2013]; L54V/A82T (the mutant shows wild type specific activity) [Rao 2013]; M21T (the mutant shows 90% of wild type specific activity) [Rao 2013]; M21T/L54V/A82T (the mutant shows 90% of wild type specific activity) [Rao 2013]; M21T/L54V/A82T/A181S (the mutant shows wild type specific activity) [Rao 2013]; M21T/L54V/A82T/S96R/A181S (the mutant shows 110% of wild type specific activity) [Rao 2013]; M21T/N27D/A82T/A181S (the mutant shows 90% of wild type specific activity) [Rao 2013]; M21T/N27D/L54V/A82T/A181S/S243T (the mutant shows wild type specific activity) [Rao 2013]; M21T/N27D/L54V/A82T/L136M/A181S/S243T (the mutant shows 110% of wild type specific activity) [Rao 2013]; N27D (the mutant shows 90% of wild type specific activity) [Rao 2013]; S96R (the mutant shows 80% of wild type specific activity) [Rao 2013]; A185D (inactive) [Zha 2006]; A60L (the mutant still retains the wild type activity to react with lauroyl-CoA) [Zha 2006]; H24L (the mutant shows reduced reactivity toward lauroyl-CoA and has lost the ability to produce phloroglucinol) [Zha 2006]; H24V (the mutation significantly reduces the reactivity of the enzyme with lauroyl-CoA while still retaining its physiological activity to synthesize phloroglucinol) [Zha 2006]; L59M (the mutation significantly reduces the reactivity of the enzyme with lauroyl-CoA while still retaining its physiological activity to synthesize phloroglucinol) [Zha 2006]; M21I (the mutation significantly reduces the reactivity of the enzyme with lauroyl-CoA while still retaining its physiological activity to synthesize phloroglucinol) [Zha 2006]; M21T (the mutant still retains the wild type activity to react with lauroyl-CoA) [Zha 2006]; A289R (the mutant shows 1.4fold improved catalytic efficiency compared to the wild type enzyme) [Zha 2008]; K210L (the mutant shows 1.9fold improved catalytic efficiency compared to the wild type enzyme) [Zha 2008]; K210L/Y256R (the mutant shows 0.9fold improved catalytic efficiency compared to the wild type enzyme) [Zha 2008]; Y256R (the mutant shows 1.9fold improved catalytic efficiency compared to the wild type enzyme) [Zha 2008]; Y256R/A289R (the mutant shows 0.8fold improved catalytic efficiency compared to the wild type enzyme) [Zha 2008]
Subunits in Pseudomonas fluorescens: x * 38400, calculated from amino acid sequence [Bangera 1999]; homodimer [Zha 2008]
Molecular weight in Pseudomonas fluorescens: 38400 Da (x * 38400, calculated from amino acid sequence) [Bangera 1999]; 77000 Da [Zha 2008]
pH optimum in Pseudomonas fluorescens: 7 [Zhang 2017]
Temperature optimum in Pseudomonas fluorescens: 37 °C [Zhang 2017]
Thermal stability in Pseudomonas fluorescens: 25-37 °C (the times required to reduce the activity of the enzyme by 50% at 25, 30, and 37°C are 128, 74, and 7.2 min, respectively) [Zha 2006]; 37 °C (the enzyme has a half-life of 7.2 min at 37°C) [Zha 2008]
Cloning in Pseudomonas fluorescens: expressed in Escherichia coli BL21(DE3) cells [Cao 2011, Rao 2013, Achkar 2005, Bangera 1999, Zha 2006]; expressed in Escherichia coli [Zha 2008]; codon-optimized gene phlD, functional recombinant expression of His-tagged enzyme in Escherichia coli strain BL21(DE3), method optimization [Zhang 2017]
Purification in Pseudomonas fluorescens: Ni-NTA column chromatography [Rao 2013]; Ni-NTA agarose resin column chromatography [Zha 2006]; recombinant His-tagged enzyme from Escherichia coli strain BL21(DE3) by nickel affinity chromatography and ultrafiltration [Zhang 2017]
Application in Pseudomonas fluorescens: synthesis (the enzyme can be used for production of important industrial chemicals from acetate in in vitro systems) [Zhang 2017]
Names used in Pseudomonas fluorescens: PhlD [Cao 2011, Rao 2013, Achkar 2005, Bangera 1999, Zha 2006, Zha 2008, Ramette 2001, Zhang 2017]; phloroglucinol synthase [Rao 2013, Zha 2008]; type III polyketide synthase (UniProt) [Zhang 2017]

Protein in Pseudomonas fluorescens Pf-5: studied in [Cao 2011, Rao 2013, Achkar 2005]; phlD (Q4K418) [Zha 2006, Zha 2008, Zhang 2017]; Q9REL4 [Ramette 2001]
Natural substrates and products in Pseudomonas fluorescens Pf-5: 3 malonyl-CoA -> phloroglucinol + 3 CO2 + 3 CoA [Cao 2011, Achkar 2005, Zha 2008, Ramette 2001, Zhang 2017]; 3 malonyl-CoA -> phloroglucinol + 3 CO2 + 3 CoA (product: phloroglucinol is 1,3,5-trihydroxylbenzene) [Rao 2013]; 3 malonyl-CoA -> phloroglucinol + 3 CO2 + 3 CoA (preferred substrate) [Zha 2006]
Substrates and products in Pseudomonas fluorescens Pf-5: acetoacetyl-CoA -> phloroglucinol + 4-hydroxy-6-methyl-2H-pyran-2-one + CO2 + CoA (1.6% activity compared to malonyl-CoA) [Zha 2006]; butyryl-CoA -> phloroglucinol + 4-hydroxy-6-propyl-2H-pyran-2-one + CO2 + CoA (0.2% activity compared to malonyl-CoA) [Zha 2006]; decanoyl-CoA -> 4-hydroxy-6-octyl-2H-pyran-2-one + 4-hydroxy-6-(2-oxoundecyl)-2H-pyran-2-one + 4-hydroxyl-6-(2',4',6'-trioxopentadecyl)-2-pyrone + CO2 + CoA (18% activity compared to malonyl-CoA) [Zha 2006]; the enzyme shows barely detectable activity toward acetyl-CoA, isobutyryl-CoA, benzoyl-CoA, and crotonyl-CoA. No activity with myristoyl-CoA and palmitoyl-CoA [Zha 2006]; acetate is successfully transformed into phloroglucinol by the combined activity of recombinant acetyl-CoA carboxylase (ACC) from Acinetobacter calcoaceticus strain CGMCC 1.6186 and recombinant phloroglucinol synthase (PhlD) from Pseudomonas fluorescens strain Pf-5 in an in vitro system, synthetic pathway of phloroglucinol and in vitro synthesis of phloroglucinol from acetate, method optimization, overview [Zhang 2017]

Protein in Pseudomonas fluorescens Q2-87: studied in [Bangera 1999]
Natural substrates and products in Pseudomonas fluorescens Q2-87: 3 malonyl-CoA -> phloroglucinol + 3 CO2 + 3 CoA [Bangera 1999]
Substrates and products in Pseudomonas fluorescens Q2-87: acetoacetyl-CoA -> monoacetylphloroglucinol + ? [Bangera 1999]

Protein in Pseudomonas fluorescens ATCC BAA-477 / Pseudomonas fluorescens NRRL B-23932: phlD (Q4K418) [Zhang 2017]
Natural substrates and products in Pseudomonas fluorescens ATCC BAA-477 / Pseudomonas fluorescens NRRL B-23932: 3 malonyl-CoA -> phloroglucinol + 3 CO2 + 3 CoA [Zhang 2017]
Substrates and products in Pseudomonas fluorescens ATCC BAA-477 / Pseudomonas fluorescens NRRL B-23932: acetate is successfully transformed into phloroglucinol by the combined activity of recombinant acetyl-CoA carboxylase (ACC) from Acinetobacter calcoaceticus strain CGMCC 1.6186 and recombinant phloroglucinol synthase (PhlD) from Pseudomonas fluorescens strain Pf-5 in an in vitro system, synthetic pathway of phloroglucinol and in vitro synthesis of phloroglucinol from acetate, method optimization, overview [Zhang 2017]

Protein in Pseudomonas fluorescens CHA0: Q9REL5 [Ramette 2001]
Natural substrates and products in Pseudomonas fluorescens CHA0: 3 malonyl-CoA -> phloroglucinol + 3 CO2 + 3 CoA [Ramette 2001]

Protein in Pseudomonas fluorescens M1-96: Q9REZ9 [Ramette 2001]
Natural substrates and products in Pseudomonas fluorescens M1-96: 3 malonyl-CoA -> phloroglucinol + 3 CO2 + 3 CoA [Ramette 2001]

Protein in Pseudomonas fluorescens Q8r1-96: Q9REZ8 [Ramette 2001]
Natural substrates and products in Pseudomonas fluorescens Q8r1-96: 3 malonyl-CoA -> phloroglucinol + 3 CO2 + 3 CoA [Ramette 2001]

Protein in Pseudomonas fluorescens UP61: Q9REM4 [Ramette 2001]
Natural substrates and products in Pseudomonas fluorescens UP61: 3 malonyl-CoA -> phloroglucinol + 3 CO2 + 3 CoA [Ramette 2001]

References:
[Cao 2011] Cao, Y.; Jiang, X.; Zhang, R.; Xian, M. Improved phloroglucinol production by metabolically engineered Escherichia coli (2011), Appl. Microbiol. Biotechnol., 91, 1545-1552.
[Rao 2013] Rao, G.; Lee, J.K.; Zhao, H. Directed evolution of phloroglucinol synthase PhlD with increased stability for phloroglucinol production (2013), Appl. Microbiol. Biotechnol., 97, 5861-5867.
[Achkar 2005] Achkar, J.; Xian, M.; Zhao, H.; Frost, J.W. Biosynthesis of phloroglucinol (2005), J. Am. Chem. Soc., 127, 5332-5333.
[Bangera 1999] Bangera, M.G.; Thomashow, L.S. Identification and characterization of a gene cluster for synthesis of the polyketide antibiotic 2,4-diacetylphloroglucinol from Pseudomonas fluorescens Q2-87 (1999), J. Bacteriol., 181, 3155-3163.
[Zha 2006] Zha, W.; Rubin-Pitel, S.B.; Zhao, H. Characterization of the substrate specificity of PhlD, a type III polyketide synthase from Pseudomonas fluorescens (2006), J. Biol. Chem., 281, 32036-32047.
[Zha 2008] Zha, W.; Rubin-Pitel, S.B.; Zhao, H. Exploiting genetic diversity by directed evolution: molecular breeding of type III polyketide synthases improves productivity (2008), Mol. Biosyst., 4, 246-248.
[Ramette 2001] Ramette, A.; Moenne-Loccoz, Y.; Defago, G. Polymorphism of the polyketide synthase gene phID in biocontrol fluorescent pseudomonads producing 2,4-diacetylphloroglucinol and comparison of PhID with plant polyketide synthases (2001), Mol. Plant Microbe Interact., 14, 639-652.
[Zhang 2017] Zhang, R.; Liu, W.; Cao, Y.; Xu, X.; Xian, M.; Liu, H. An in vitro synthetic biosystem based on acetate for production of phloroglucinol (2017), BMC Biotechnol., 17, 66 .